Regulation of Parp1 activity by Cgas, Setd7 and Riox1 (Mouse)
Organism: Mus musculus
Type: Gene Ontology causal activity model
Gene products: Cgas, Parp1, Riox1, Setd7, Sgf29

Activities:
1. protein-lysine N-methyltransferase activity, enabled by Setd7 [direct assay: PMID 35210392]
   input: Parp1 [PMID 35210392]
   part of: regulation of DNA repair [PMID 35210392]
   directly positively regulates (+) step 2 (Sgf29 methylation-dependent protein binding) [direct assay: PMID 35210392]
2. methylation-dependent protein binding, enabled by Sgf29 [direct assay: PMID 35210392]
   input: Cgas [PMID 35210392]
   part of: regulation of DNA repair [PMID 35210392]
   directly negatively regulates (-) step 4 (Cgas poly-ADP-D-ribose modification-dependent protein binding) [direct assay: PMID 35210392]
3. 2-oxoglutarate-dependent dioxygenase activity, enabled by Riox1 [direct assay: PMID 35210392]
   input: Cgas [PMID 35210392]
   part of: regulation of DNA repair [PMID 35210392]
   directly positively regulates (+) step 4 (Cgas poly-ADP-D-ribose modification-dependent protein binding) [direct assay: PMID 35210392]
4. poly-ADP-D-ribose modification-dependent protein binding, enabled by Cgas [direct assay: PMID 35210392]
   input: Parp1 [PMID 35210392]
   occurs in: nucleus [PMID 35210392]
   part of: negative regulation of DNA repair [PMID 35210392]
   directly negatively regulates (-) step 5 (Parp1 NAD+ poly-ADP-ribosyltransferase activity) [direct assay: PMID 35210392]
5. NAD+ poly-ADP-ribosyltransferase activity, enabled by Parp1 [direct assay: PMID 22736760]
   occurs in: site of DNA damage [PMID 22736760]
   part of: DNA repair [PMID 22736760]